Atorvastatin inhibits insulin synthesis by inhibiting the Ras complex (Ras/Raf/extracellular signal-regulated kinase/CREB) in INS-1 cells
Atorvastatin inhibits insulin synthesis by inhibiting the Ras/Raf/ERK/CREB pathway in INS-1 cells. Hongxi Sun, et al. Medicine (Baltimore). 2016 Sep;95(39):e4906. PMC5265918, F9

Atorvastatin inhibits insulin synthesis by inhibiting the Ras complex (Ras/Raf/extracellular signal-regulated kinase/CREB) in INS-1 cells. HMG-CoA reductase inhibitor inhibited Ras proteins by inhibiting the generation of farnesyl pyrophosphate ester, and reduced the phosphorylation of a series of downstream substrates, such as Raf-1 kinase, mitogen-activated protein kinase (MAPK) kinase, and MAPK, p90rsk. Inhibition of MAPK and p90rsk activation further inhibited the phosphorylation of nuclear transcription factor CREB and then influenced the binding quantity of CREB and cAMP response element, thereby inhibiting the activity of insulin promoter. CREB = cAMP response element-binding protein, HMG-COA = 3-hydroxy-3-methyl glutaryl coenzyme A.

Text mining of the figure suggests these Homo sapiens genes: GRB2, PDK1, PDK2
